Compound: Pyrrole-2-carbonyl-[pcp]
KEGG compound C12483
Also called: 1H-Pyrrole-2-carbonyl-[peptidyl-carrier protein]

Properties:
* Formula: C5H4NOSR

Reactions:
* L-Prolyl-[pcp] + 2 Electron-transferring flavoprotein <=> Pyrrole-2-carbonyl-[pcp] + 2 Reduced electron-transferring flavoprotein (R06747, EC 1.3.8.14)
* Pyrrole-2-carbonyl-[pcp] + Peptidyl-carrier protein <=> Pyrrole-2-carbonyl-[pcp] + Peptidyl-carrier protein (R06748)
* Coumermycin D + 2 Pyrrole-2-carbonyl-[pcp] <=> Coumermycin A1 (R06768)
* Novclobiocin 104 + Pyrrole-2-carbonyl-[pcp] <=> Clorobiocin (R06775)
* Pyrrole-2-carbonyl-[pcp] + Acyl-carrier protein <=> Pyrrolyl-2-carboxyl-S-[acyl-carrier protein] + Peptidyl-carrier protein (R11665, EC 2.3.1.-)
* Pyrrole-2-carbonyl-[pcp] + FADH2 + Cl- + Oxygen <=> 5-Chloro-1H-pyrrole-2-carbonyl-[peptidyl-carrier protein] + FAD + 2 H2O (R12021, EC 1.14.19.56)
* Pyrrole-2-carbonyl-[pcp] + 2 FADH2 + 2 Cl- + 2 Oxygen <=> 4,5-Dichloro-1H-pyrrole-2-carbonyl-[peptidyl-carrier protein] + 2 FAD + 4 H2O (R12023, EC 1.14.19.56)
* Pyrrole-2-carbonyl-[pcp] + FADH2 + Bromide + Oxygen <=> 5-Bromo-1H-pyrrole-2-carbonyl-[peptidyl-carrier protein] + FAD + 2 H2O (R12027, EC 1.14.19.57)
* Pyrrole-2-carbonyl-[pcp] + 3 FADH2 + 3 Bromide + 3 Oxygen <=> 3,4,5-Tribromo-1H-pyrrole-2-carbonyl-[peptidyl-carrier protein] + 3 FAD + 6 H2O (R12030, EC 1.14.19.57)

Pathways:
* Prodigiosin biosynthesis (map00333)
* Novobiocin biosynthesis (map00401)
* Metabolic pathways (map01100)
* Biosynthesis of secondary metabolites (map01110)

Modules:
* Prodigiosin biosynthesis, L-proline => prodigiosin (M00837)
* Undecylprodigiosin biosynthesis, L-proline => undecylprodigiosin (M00838)

Comment:
* Generic compound in reaction hierarchy
* R = PCP (peptidyl carrier protein)

Cross-references:
* PubChem: 582873
